Pathway figure: Evolution of systems in Gram-negative bacteria capable of iron acquisition from transferrin
Paper: Targeting bacterial transferrin and lactoferrin receptors for vaccines. Anthony B. Schryvers. Trends Microbiol. ;30(9):820-830. PMC9378453, F2

Caption: Left panel: bacteria acquire pathways for synthesis and export of iron-chelating molecules (siderophores) in order to obtain iron from various iron sources in diverse ecological niches. The resulting iron–siderophore complexes are bound by surface siderophore receptors for transport across the outer membrane (OM). The iron–siderophore complex is transferred to a siderophore-binding protein (Sbp), shuttled across the periplasmic space, and then transported into the cell by an inner membrane (IM) transport complex. Bacteria adapting to different ecological niches and microbial communities develop a diversity of additional TonB-dependent transporters (TBDTs) with similar periplasm to cytoplasm pathways for acquiring iron and other metal ions. Middle panel: an ancestral TBDT acquires the ability to bind transferrin and remove iron that is transported by an established periplasm to cytoplasm pathway. The ancestral TBDT, represented by Tf-binding protein A2 (TbpA2) (lobes in red font), was replaced by the more efficient bipartite receptor (right panel). The modern day TbpA2 (middle panel, lobes in black font) more recently evolved in the bacteria colonizing ruminants (lobes in black font) due to the unique physiological conditions. Right panel: the present day bipartite transferrin receptor has the additional surface lipoprotein, Tf-binding protein B (TbpB), that is capable of extending from the cell surface and capturing iron-loaded Tf and delivering it to TbpA for iron removal and uptake, as also illustrated in .
